Text mining of the figure suggests these Homo sapiens genes: SRC, DAP, SHE, GRB2, GAB1
Text mining of the figure suggests these Mus musculus genes: Src, tk, hs, Dap, She, ras, Grb2, Gab1

Caption: An overview of the FGF signaling pathways. (A) Activation of FGFRs by FGFs via the paracrine pathway, mediated by HS cofactor. (B) Activation of FGFR by FGF-Klotho-FGFR ternary complex. The complex formation is regulated via the Endocrine pathway, mediated by Klotho protein cofactor. (C) Regulation of functioning of various signal transduction pathways such as growth and development in the human body by FGF-activated FGFR.
Paper: The Multiple Roles of Fibroblast Growth Factor in Diabetic Nephropathy. Junyu Deng, et al. J Inflamm Res. 2021;14:5273-5290. PMC8524061, F1
Pathway figure: Multiple Roles of Fibroblast Growth Factor in Diabetic Nephropathy
